Napsa: innate immunity interactions
Curated in InnateDB. Organism: Mus musculus.

Napsa interacts with Irf8 (physical association; Napsa dna). chromatin immunoprecipitation array, macrophage, ascites, PMID 21731497